ADSL (Homo sapiens): relations recorded in Recon X
Pathway Commons derived these pairs by rule from the database's reactions. Any PMIDs belong to those reactions, and may not test the pair.

ADSL catalyses a step that follows the step catalysed by ADSS2 [PMID 1302001, 1592113, 2004782, 2004783, 8366112, 10958654 and 2 more]; PAICS [PMID 1302001, 2004782, 2183217, 2253271, 8366112, 10958654 and 3 more].
ADSL catalyses a step that precedes the step catalysed by AACS [PMID 1302001, 2004782, 12623130]; ACSL1 [PMID 1302001, 2004782, 15292367]; ACSL3 [PMID 1302001, 2004782, 15292367]; ACSL4 [PMID 1302001, 2004782, 15292367]; AK1 [PMID 1302001, 2004782, 16973378]; AK5 [PMID 1302001, 2004782, 9434148, 10215863, 16973378]; AK7 [PMID 1302001, 2004782, 16973378]; ALDH1A3 [PMID 1302001, 2004782, 11579996, 11946484]; ALDH3A1 [PMID 1302001, 2004782, 11579996, 11946484]; ALDH3B1 [PMID 1302001, 2004782, 11579996, 11946484]; ALDH3B2 [PMID 1302001, 2004782, 11579996, 11946484]; AMPD1 [PMID 1302001, 1400401, 1429593, 2004782, 2345176, 8366112 and 3 more]; AMPD2 [PMID 1302001, 1400401, 1429593, 2004782, 2345176, 7646062 and 5 more]; AMPD3 [PMID 1302001, 1400401, 1429593, 2004782, 2345176, 8366112 and 3 more]; ASL [PMID 1302001, 2004782, 3463959, 11747432, 12408190]; ATIC [PMID 1302001, 2004782, 8366112, 8567683, 9378707, 10958654 and 5 more]; BAAT [PMID 1302001, 2004782, 11980911]; FASN [PMID 1302001, 2004782, 4424886, 4441366, 5099217, 8329439 and 5 more]; FH [PMID 409634, 1302001, 2004782, 16973378, 22812634]; GPD2 [PMID 1302001, 1924964, 2004782, 2009071, 2884217, 7341659 and 1 more]; LEFTY1 [PMID 438652, 1302001, 2004782, 6173037, 10749848, 10884298 and 1 more]; NT5C2 [PMID 1302001, 2004782, 11133996, 16973378]; OXSM [PMID 1302001, 2004782, 9759482, 14598172, 18406340]; PRPS1 [PMID 1302001, 2004782]; PRPS2 [PMID 1302001, 2004782].
ADSL catalyses a step that precedes the step catalysed by PYCR1 [PMID 438652, 1302001, 2004782, 6173037, 10749848, 10884298 and 1 more]; PYCR2 [PMID 438652, 1302001, 2004782, 6173037, 10749848, 10884298 and 1 more]; PYCR3 [PMID 438652, 1302001, 2004782, 6173037, 10749848, 10884298 and 1 more]; SLC25A10 [PMID 1302001, 2004782, 3587497, 4441366, 14598172]; SLC27A2 [PMID 1302001, 2004782].
ADSL controls consumption of N(6)-(1,2-dicarboxylatoethyl)-AMP(4-) [PMID 1302001, 2004782, 8366112, 10958654, 16973378]; SAICAR(4-) [PMID 1302001, 2004782, 8366112, 10958654, 18388293, 22812634].
ADSL controls production of 5-amino-1-(5-phospho-D-ribosyl)imidazole-4-carboxamide(2-) [PMID 1302001, 2004782, 8366112, 10958654, 18388293, 22812634]; adenosine 5'-monophosphate [PMID 1302001, 2004782]; fumarate(2-) [PMID 1302001, 2004782, 8366112, 10958654, 16973378, 18388293 and 1 more].